KCNK3 (Homo sapiens): relations recorded in PhosphoSitePlus

KCNK3 has its phosphorylation controlled by PRKACA [PMID 18516069, 21357689, 21838752]; PRKCE [PMID 18516069, 23229553, 25437921]; ROCK1 [PMID 18516069, 21357689, 21838752]; RPS6KA3 [PMID 18516069, 21357689, 21838752].
KCNK3 has its state changed by PRKACA [PMID 18516069, 21357689, 21838752].